Organism: Homo sapiens
Source: HGNC, mainclass

Members (5):
- SRD5A1, SRD5A2, SRD5A3, TECR, TECRL

Category: Steroid 5-alpha reductase family